# ahpA to ahpT operon

Organism: Bacillus subtilis 168
Source: SubtiWiki

Genes in order:
1. ahpA (BSU_14220): alkyl hydroperoxide reductase
2. ahpT (BSU_14230): thiol disulfide oxidoreductase

Repressed by: abrB
